A KEGG ortholog group

## Reactions catalysed
  CTP + H2O <=> CMP + Diphosphate (R00515)
  dCTP + H2O <=> dCMP + Diphosphate (R01668)

## Pathways
  Pyrimidine metabolism (map00240)
  Metabolic pathways (map01100)
  Nucleotide metabolism (map01232)

## Functional classification
  Enzymes > 3. Hydrolases > 3.6  Acting on acid anhydrides > 3.6.1  In phosphorus-containing anhydrides > 3.6.1.65  this ortholog

This ortholog is (d)CTP diphosphatase.
KEGG ortholog K08320
Symbol: nudG
EC: 3.6.1.65

## Genes in model organisms
  Escherichia coli K-12 MG1655: nudG

## Cross-references
  COG: COG0494

## References
  O'Handley SF et al. Orf135 from Escherichia coli Is a Nudix hydrolase specific for CTP, dCTP, and 5-methyl-dCTP. J Biol Chem 276:5421-6 (2001) doi:10.1074/jbc.M004100200
